Caption: Schematic diagram of the pathway for preparing a 5 wt.% solution ionomer. Abbreviations: CL—catalyst layer, GDL—gas diffusion layer, and MEA—membrane electrode assembly
Paper: Degradation Influence of Single Solvents on the Structural Integrity of Ionomer Membranes: Morphological, Structural and Electrochemical Properties. Likhona L. Bonani, et al. Polymers (Basel). 2026 Jun;18(11). PMC13258950, F2
Pathway figure: Pathway for preparing a 5 wt
